MNXR114050: (2E,6E)-farnesyl diphosphate lyase (cyclizing, (-)-exo-alpha-bergamotene-forming)

Reaction: diphosphate (MNXM11) + (1S,5S,6R)-alpha-bergamotene (MNXM5349) = (2E,6E)-farnesyl diphosphate (MNXM1363833)
Mass and charge balanced.
Compounds:
- diphosphate (MNXM11; chebi:33019), HO7P2, charge -3, SMILES [H]OP(=O)([O-])OP(=O)([O-])[O-]
- (1S,5S,6R)-alpha-bergamotene (MNXM5349; chebi:62756), C15H24, charge 0, SMILES CC(C)=CCC[C@]1(C)[C@H]2CC=C(C)[C@@H]1C2
- (2E,6E)-farnesyl diphosphate (MNXM1363833; chebi:175763), C15H25O7P2, charge -3, SMILES CC(C)=CCC/C(C)=C/CC/C(C)=C/COP(=O)([O-])OP(=O)([O-])[O-]
EC numbers: 4.2.3.81 (exo-alpha-bergamotene synthase)

The same reaction in each source database:
- KEGG R10732 ((2E,6E)-farnesyl diphosphate lyase (cyclizing, (-)-exo-alpha-bergamotene-forming)): trans,trans-Farnesyl diphosphate <=> (-)-exo-alpha-Bergamotene + Diphosphate
- MetaCyc RXN-8621: (2E,6E)-farnesyl diphosphate => (-)-exo-alpha-bergamotene + diphosphate
- Rhea 31427: (2E,6E)-farnesyl diphosphate = (1S,5S,6R)-alpha-bergamotene + diphosphate
- ModelSEED rxn25039 (trans-alpha-bergamotene synthase; (2E,6E)-farnesyl diphosphate lyase (cyclizing, (-)-exo-alpha-bergamotene-forming); LaBERS (gene name); RXN-8621.c; exo-alpha-bergamotene synthase): Farnesyldiphosphate = PPi + H+ + (-)-exo-alpha-bergamotene
